Reaction: UDP-D-glucose + Zeatin <-> UDP + O-beta-D-Glucosylzeatin (SABIO-RK)
Pathways: Biosynthesis of secondary metabolites; Zeatin biosynthesis
KEGG Reaction: R02118
MetaNetX Reaction: MNXR152587

Phaseolus lunatus: trans-zeatin O-beta-D-glucosyltransferase (EC 2.4.1.203).
  - Zeatin + UDP-D-glucose => UDP + O-beta-D-Glucosylzeatin; pH 8, 27 °C; concentration(ATP) 0.0005 M, concentration(Zeatin) 5e-06 M, concentration(UDP-D-glucose) 5e-05 to 0.004 M, concentration(Magnesium chloride) 0.05 M, Km(UDP-D-glucose) 0.000216 M
Phaseolus lunatus: trans-zeatin O-beta-D-glucosyltransferase (EC 2.4.1.203), ZOG1 (Q9ZSK5). Source: Zeatin Glycosylation Enzymes in Phaseolus: Isolation of O-Glucosyltransferase from P. lunatus and Comparison to O-Xylosyltransferase from P. vulgaris (PMID 16666929).
  - UDP-D-glucose + Zeatin => UDP + O-beta-D-Glucosylzeatin; tissue embryo; cofactor Magnesium chloride, ATP; pH 8, 27 °C; concentration(Magnesium chloride) 0.05 M, concentration(ATP) 0.0005 M, concentration(UDP-D-glucose) 0.0026 M, concentration(Zeatin) 8e-07 to 7.2e-06 M, Km(Zeatin) 2.8e-05 M